Reaction: H2O + HBOA glucoside <-> beta-D-Glucose + HBOA (SABIO-RK)

Secale cereale: beta-glucosidase (EC 3.2.1.21).
  H2O + HBOA glucoside => HBOA + beta-D-Glucose; pH 5.5, 30 °C; Km(HBOA glucoside) 0.002 M, Vmax 0.00142 katal g^-1
Triticum aestivum: beta-glucosidase (EC 3.2.1.21), GLU1A (Q1XIR9), GLU1B (Q1XH05), GLU1C (Q1XH04), GLU1D (D5MTF8). Source: Purification and characterization of a hydroxamic acid glucoside beta-glucosidase from wheat (Triticum aestivum L.) seedlings (PMID 10750901).
  HBOA glucoside + H2O => beta-D-Glucose + HBOA; tissue shoot; pH 5.5, 30 °C; Vmax 0.00022 katal g^-1, Km(HBOA glucoside) 0.00202 M